RTCA (RNA terminal phosphate cyclase domain 1)
Signalling relations curated in SPIKE. Organism: Homo sapiens.

- Interacts with: RPL32 (Y2H) [PMID 17145710]; SF3B6 (Y2H) [PMID 17145710]; RPL29 (Y2H) [PMID 17145710]; BCKDK (Y2H) [PMID 17145710, 17353931]; HNRNPUL1 (Y2H) [PMID 17145710]; LMNB1 (Y2H) [PMID 17145710]; COPB2 (Y2H) [PMID 17145710]; RPL35A (Y2H) [PMID 17145710]; RPL23A (Y2H) [PMID 17145710, 17353931]; RPL21 (IP) [PMID 17353931]; MRM3 (Y2H) [PMID 17145710]; DDX21 (Y2H) [PMID 17145710, 17353931]; CDC5L (Y2H) [PMID 17145710]; RPL18A (Y2H) [PMID 17145710, 17353931]; HLA-B (Y2H) [PMID 17145710]; ARF6 (Y2H) [PMID 17145710]; FBL (Y2H) [PMID 17145710, 17353931]; RPL26 (Y2H) [PMID 17145710]; RPL28 (Y2H) [PMID 17145710]